Category: Peptidase C64
Organism: Homo sapiens
Source: UniProt family, family

Members (4):
OTUD7A, OTUD7B, TNFAIP3, ZRANB1